Liver-targeted therapeutic strategies integrating lipid lowering and inflammation modulation from statins to gene editing
Hepatic targeting in ASCVD: integrating lipid lowering and inflammation modulation from statins to gene editing. Qianqian Xiao, et al. J Transl Med. 2026;24(NA). PMC12924307, F3

Liver-targeted therapeutic strategies integrating lipid lowering and inflammation modulation from statins to gene editing. The liver serves as the primary target for multiple generations of therapeutic interventions in ASCVD, encompassing small-molecule inhibitors, nucleic acid–based drugs, and in vivo gene-editing technologies. Conventional metabolic enzyme inhibitors such as statins and bempedoic acid act on the cholesterol synthesis pathway by inhibiting HMGCR and ACL, respectively, thereby reducing intracellular cholesterol synthesis and upregulating LDLR expression to enhance LDL clearance. Nucleic acid–based drugs utilize GalNAc conjugation for efficient hepatocyte delivery via the ASGPR. Key therapeutics include Olezarsen (ApoC3 ASO), Solbinsiran (ANGPTL3 siRNA), Inclisiran (PCSK9 siRNA), and Olpasiran (LPA siRNA). These agents selectively silence hepatic mRNAs, leading to degradation of their targets through RNase H1 or RNA-induced silencing complex (RISC) pathways, resulting in reduced synthesis of atherogenic proteins and improved lipoprotein metabolism. Gene-editing strategies represent the next frontier, exemplified by VERVE-101, an in vivo ABE therapy targeting the PCSK9 gene in hepatocytes to achieve permanent suppression of PCSK9 expression. Parallel anti-inflammatory approaches, including Canakinumab (IL-1β antibody) and Colchicine, target the IL-1β/IL-6/JAK/STAT3/CRP axis, attenuating systemic inflammation. Collectively, these approaches illustrate the liver-directed therapeutics that concurrently modulate lipid metabolism and inflammatory signaling, establishing the liver as a convergent target for comprehensive ASCVD risk reduction

Text mining of the figure suggests these Homo sapiens genes: ANGPTL3, APOC3, LPL, LPA, CRP, PCSK9, IL1B, STAT3, LDLR, RNASEH1, HMGCR
